Pathway: (R)-mandelate degradation
Organism: Rhodotorula graminis (Yeast)

Class: Aromatic compound metabolism

Sub-pathway: benzoate from (R)-mandelate
Step 2 of 4: (S)-mandelate dehydrogenase, mitochondrial, UniProt P32953, EC 1.1.99.31
  (S)-mandelate + A = phenylglyoxylate + AH2 [RHEA:15749] PMID:9639569
  Cofactors: FMN, heme b
  Location: Mitochondrion intermembrane space
